ModelSEED biochemistry: compounds

alclofenac (cpd47165): formula C11H10ClO3, charge -1, mass 225.651; SMILES C=CCOc1ccc(CC(=O)[O-])cc1Cl; InChIKey ARHWPKZXBHOEEE-UHFFFAOYSA-M; synonyms (4-Allyloxy-3-chlorphenyl)essigsaeure; 3-Chloro-4-(2-propenyloxy)benzeneacetic acid; [3-chloro-4-(prop-2-en-1-yloxy)phenyl]acetic acid; [4-(allyloxy)-3-chlorophenyl]acetic acid; alclofenaco; alclofenacum; MetaCyc CPD-25087
eletriptan hydrobromide (cpd47166): formula C22H27BrN2O2S, mass 463.431; synonyms (R)-3-((1-methyl-2-pyrrolidinyl)methyl)-5-(2-(phenylsulfonyl)ethyl)-1H-indole monohydrobromide; 5-[2-(phenylsulfonyl)ethyl]-3-[(2R)-pyrrolidin-2-ylmethyl]-1H-indole hydrobromide; RELPAX; eletriptan monohydrobromide; MetaCyc CPD-25069
tolmetin sodium (cpd47167): formula C15H14NNaO3, mass 279.27; synonyms Sodium 1-methyl-5-(4-methylbenzoyl)-1H-pyrrole-2-acetate; Tolmetin sodium anhydrous; sodium [1-methyl-5-(4-methylbenzoyl)-1H-pyrrol-2-yl]acetate; MetaCyc CPD-25050
N-methylcarbamate (cpd47168): formula C2H4NO2, charge -1, mass 74.059; SMILES CNC(=O)[O-]; InChIKey UFEJKYYYVXYMMS-UHFFFAOYSA-M; MetaCyc CPD-22706
(2S)-2-(4-{[(1R,2S)-2-hydroxycyclopentyl]methyl}phenyl)propanoate (cpd47169): formula C15H19O3, charge -1, mass 247.313; SMILES C[C@H](C(=O)[O-])c1ccc(C[C@H]2CCC[C@@H]2O)cc1; InChIKey SHAHPWSYJFYMRX-GDLCADMTSA-M; synonyms (2S)-2-(4-{[(1R,2S)-2-hydroxycyclopentyl]methyl}phenyl)propanoic acid; MetaCyc CPD-25200
proglumetacin dimaleate (cpd47170): formula C54H66ClN5O16, mass 1076.592; synonyms 3-[4-(2-{2-[1-(4-chlorobenzoyl)-5-methoxy-2-methyl-1H-indol-3-yl]acetoxy}ethyl)piperazin-1-yl]propyl N(2)-benzoyl-N,N-dipropyl-alpha-glutaminate di[(2Z)-but-2-enedioate]; Miridacin; proglumetacin maleate; MetaCyc CPD-25138
nitrosulindac (cpd47171): formula C24H24FNO6S, charge 0, mass 473.515; SMILES CC1=C(CC(=O)OCCCCO[N+](=O)[O-])c2cc(F)ccc2/C1=C\c1ccc(S(C)=O)cc1; InChIKey CMZSMYLJISCEDU-BKUYFWCQSA-N; synonyms 4-(nitrooxy)butyl {(1Z)-5-fluoro-2-methyl-1-[4-(methylsulfinyl)benzylidene]-1H-inden-3-yl}acetate; NCX 1102; MetaCyc CPD-25100
ximoprofen (cpd47172): formula C15H18NO3, charge -1, mass 260.312; SMILES CC(C(=O)[O-])c1ccc(C2CCCC(=NO)C2)cc1; InChIKey IQPPOXSMSDPZKU-UHFFFAOYSA-M; synonyms 2-(4-(3-Hydroxyiminocyclohexyl)phenyl)propionsaeure; 2-{4-[3-(hydroxyimino)cyclohexyl]phenyl}propanoic acid; 4-(3-(hydroxyimino)cyclohexyl)-alpha-methylbenzeneacetic acid; 4-(3-Hydroxyiminocyclohexyl)hydratropasaeure; p-(3-oxocyclohexyl)hydratropic acid oxime; ximoprofene; ximoprofenum; MetaCyc CPD-25065
2-isopropyl-6-methylpyrimidin-4-ol (cpd47173): formula C8H12N2O, charge 0, mass 152.196; SMILES Cc1cc(=O)[nH]c(C(C)C)n1; InChIKey AJPIUNPJBFBUKK-UHFFFAOYSA-N; MetaCyc CPD-22344; reaction: H2O + Diazinon => H+ + DETP + 2-isopropyl-6-methylpyrimidin-4-ol (rxn59790)
fingolimod (cpd47174): formula C19H34NO2, charge 1, mass 308.483; SMILES CCCCCCCCc1ccc(CCC([NH3+])(CO)CO)cc1; InChIKey KKGQTZUTZRNORY-UHFFFAOYSA-O; synonyms 2-amino-2-[2-(4-octylphenyl)ethyl]propane-1,3-diol; FTY720; MetaCyc CPD-22494
lyngbyabellin A (cpd47175): formula C29H40Cl2N4O7S2, charge 0, mass 691.684; SMILES CCC(C)[C@@H]1NC(=O)CNC(=O)c2csc(n2)[C@H](C(C)(C)O)OC(=O)C(C)(C)[C@H](CCCC(C)(Cl)Cl)OC(=O)c2csc1n2; InChIKey VJSNPXXBMRWPEJ-UMNUZJMWSA-N; MetaCyc CPD-22156
(2E,4E,12E,14E)-9-[(2E)-hex-2-en-1-yl]-19,20-dihydroxy-2,14-dimethyl-8-azatricyclo[14.4.0.06,11]icosa-2,4,12,14,17-pentaen-7-one (cpd47176): formula C27H37NO3, charge 0, mass 423.594; SMILES CCC/C=C/CC1CC2/C=C/C(C)=C/C3C=CC(O)C(O)C3/C(C)=C/C=C/C2C(=O)N1; InChIKey FNHBTFMUTRPDSA-MEUVPDGFSA-N; synonyms richard D; MetaCyc CPD-21845
fentanyl (cpd47177): formula C22H29N2O, charge 1, mass 336.476; SMILES CCC(=O)N(c1ccccc1)C1CC[NH+](CCc2ccccc2)CC1; InChIKey PJMPHNIQZUBGLI-UHFFFAOYSA-O; synonyms 1-phenethyl-4-N-propionylanilinopiperidine; N-(1-phenethyl-4-piperidyl)propionanilide; N-(1-phenethyl-piperidin-4-yl)-N-phenyl-propionamide; N-phenyl-N-[1-(2-phenylethyl)piperidin-4-yl]propanamide; fentanil; phentanyl; MetaCyc CPD-21718
dimethyl pimelate (cpd47178): formula C9H16O4, charge 0, mass 188.223; SMILES COC(=O)CCCCCC(=O)OC; InChIKey SHWINQXIGSEZAP-UHFFFAOYSA-N; synonyms dimethyl heptanedioate; MetaCyc CPD-21778
coumaroyl amide (cpd47179): MetaCyc CPD0-2691
(2S)-2-aminohexadecanoate (cpd47180): formula C16H33NO2, charge 0, mass 271.442; SMILES CCCCCCCCCCCCCC[C@H]([NH3+])C(=O)[O-]; InChIKey XELWBYCKQCNAGY-HNNXBMFYSA-N; MetaCyc CPD-25987
3-O-feruloyl-D-quinate (cpd47181): formula C18H21O9, charge -1, mass 381.358; SMILES COc1cc(/C=C/C(=O)O[C@@H]2C[C@@](O)(C(=O)[O-])CC(O)[C@@H]2OC)ccc1O; InChIKey TVNORKKDOYEKFV-NULUHUEXSA-M; synonyms (1S,3R,4R,5R)-1,3,4-trihydroxy-5-{[(2E)-3-(4-hydroxy-3-methoxyphenyl)prop-2-enoyl]oxy}cyclohexane-1-carboxylic acid; 3-O-feruloyl-D-quinic acid; 4-O-feruloyl-D-quinic acid; MetaCyc CPD-25893
S-(2-succinyl)-glutathione (cpd47183): formula C14H18N3O10S, charge -3, mass 420.37; SMILES [NH3+][C@@H](CCC(=O)N[C@@H](CSC(CC(=O)[O-])C(=O)[O-])C(=O)NCC(=O)[O-])C(=O)[O-]; InChIKey PWCIUOASSAHGHI-WPZUCAASSA-K; MetaCyc CPD-24871; reaction: GSH + Fumarate <=> S-(2-succinyl)-glutathione (rxn58812)
leinamycin E1 (cpd47184): formula C22H27N2O4S2, charge -1, mass 447.586; SMILES C/C1=C\CC(=O)/C=C/C=C\c2csc(n2)[C@@H](C)NC(=O)C[C@H](S)C([C@@H](C)C(=O)[O-])C1; InChIKey LHZJRVWNRSONFN-BUDGZHEESA-M; MetaCyc CPD-25383
2,4,6-tris(glutathion-S-yl)-5-chloroisophthalonitril (cpd47185): formula C38H45ClN11O18S3, charge -3, mass 1075.469; SMILES N#Cc1c(SC[C@H](NC(=O)CC[C@H]([NH3+])C(=O)[O-])C(=O)NCC(=O)[O-])c(Cl)c(SC[C@H](NC(=O)CC[C@H]([NH3+])C(=O)[O-])C(=O)NCC(=O)[O-])c(C#N)c1SC[C@H](NC(=O)CC[C@H]([NH3+])C(=O)[O-])C(=O)NCC(=O)[O-]; InChIKey IFFVMNXZIODVGF-WLNPFYQQSA-K; MetaCyc CPD-24314; reaction: GSH + 4,6-bis(glutathion-S-yl)-2,5-dichloroisophthalonitril <=> H+ + Cl- + 2,4,6-tris(glutathion-S-yl)-5-chloroisophthalonitril (rxn57268)
lagunamycin (cpd47186): formula C19H20N3O4, charge -1, mass 355.393; SMILES C/C(=C\[C@H](C)CC(C)C)c1c2c([n-]c(=O)c1C)C(=O)C([O-])=C([N+]#N)C2=O; InChIKey PNUKOSRHADKCRO-YIXGCBLDSA-M; synonyms (E)-(-)-6-Diazo-3-methyl-4-(1,3,5-trimethyl-1-hexenyl)-2,5,7,8(1H,6H)-quinolinetetrone; 6-diazo-4-(4,6-dimethyl-2-hepten-2-yl)-3-methyl-2,5,7,8-tetraoxoquinoline; 6-diazo-4-[(E)-4,6-dimethylhept-2-en-2-yl]-3-methyl-1H-quinoline-2,5,7,8-tetrone; MetaCyc CPD-24760
2-nitrohydroquinone (cpd47188): formula C6H7NO4, charge 0, mass 157.126; SMILES O=[N+]([O-])C1=CC(O)C=CC1O; InChIKey PXHWZPWIENJHRS-UHFFFAOYSA-N; MetaCyc CPD-24375
cis-ocimenol (cpd47189): formula C10H18O, charge 0, mass 154.252; SMILES C=C/C(C)=C\CCC(C)(C)O; InChIKey IJFKZRMIRAVXRK-CLFYSBASSA-N; synonyms (5Z)-2,6-dimethylocta-5,7-dien-2-ol; MetaCyc CPD-24170
[(2-guanidinoethyl)sulfanyl]butanedioate (cpd47191): formula C7H12N3O4S, charge -1, mass 234.249; SMILES N=C(N)NCCS[C@@H](CC(=O)[O-])C(=O)O; InChIKey VKVCLXDFOQQABP-BYPYZUCNSA-M; synonyms [(2-guanidinoethyl)sulfanyl]butanedioic acid; guanidinoethylmercaptosuccinate; guanidinoethylmercaptosuccinic acid; {[2-(carbamimidoylamino)ethyl]sulfanyl}butanedioate; MetaCyc CPD-23983
4,5-dicaffeoylquinate (cpd47192): formula C25H23O12, charge -1, mass 515.449; SMILES O=C(/C=C/c1ccc(O)c(O)c1)O[C@H]1[C@H](O)C[C@](O)(C(=O)[O-])C[C@H]1OC(=O)/C=C/c1ccc(O)c(O)c1; InChIKey UFCLZKMFXSILNL-RVXRWRFUSA-M; synonyms 4,5-dicaffeoylquinic acid; isochloric acid c; MetaCyc CPD-23395
flavolipin (cpd47193): formula C37H69N2O7, charge -1, mass 653.961; SMILES CC(C)CCCCCCCCCCCC(=O)O[C@H](CCCCCCCCCCCC(C)C)CC(=O)NCC(=O)NC(CO)C(=O)[O-]; InChIKey DZKPDDDIBSEKLY-KWRHIPAJSA-M; synonyms N-[N-[(3R)-15-methyl-3-(13-methyltetradecanoyloxy)hexadecanoyl]glycyl]-L-serine; MetaCyc CPD-22496
4-methylumbelliferyl-phospho-beta-D-glucopyranoside (cpd47199): formula C17H19O10P, charge -2, mass 414.305; SMILES Cc1cc(=O)oc2cc(O[C@@H]3C[C@H](COP(=O)([O-])[O-])[C@@H](O)[C@H](O)[C@H]3O)ccc12; InChIKey NQFIPKOWDGSWJB-OWVPNWLGSA-L; MetaCyc CPD-22695
beta-D-Qui4N(L-SerAc)-(1->3)-beta-D-Ribf-(1->4)-alpha-D-GalNAc-(1->3)-alpha-D-GlcNAc-PP-Und (cpd47202): formula C87H142N4O27P2, charge -2, mass 1738.037; SMILES CC(=O)N[C@H]1[C@@H](O[C@H]2[C@H](O)[C@@H](CO)O[C@H](OP(=O)([O-])OP(=O)([O-])OC/C=C(/C)CC/C=C(/C)CC/C=C(/C)CC/C=C(/C)CC/C=C(/C)CC/C=C(/C)CC/C=C(/C)CC/C=C(/C)CC/C=C(/C)CC/C=C(/C)CCC=C(C)C)[C@@H]2NC(C)=O)O[C@H](CO)[C@H](O[C@@H]2O[C@H](CO)[C@@H](O[C@@H]3O[C@H](C)[C@@H](NC(=O)[C@H](CO)NC(C)=O)[C@H](O)[C@H]3O)[C@H]2O)[C@@H]1O; InChIKey QKTLOHWGCXJKNT-ASZPUYBPSA-L; synonyms beta-4-deoxy-4[(N-acetyl-L-seryl)amino]-D-quinovose-(1->3)-beta-D-ribofuranosyl-(1->4)-N-acetyl-alpha-D-galactosaminyl-(1->3)-N-acetyl-alpha-D-glucosaminyl-diphospho-ditrans,octacis-undecaprenol; MetaCyc CPD-23845; reaction: dTDP-4-deoxy-4-[(N-acetyl-L-seryl)amino]-alpha-D-quinovose + beta-D-Ribf-(1->4)-alpha-D-GalNAc-(1->3)-alpha-D-GlcNAc-PP-Und <=> H+ + dTDP + beta-D-Qui4N(L-SerAc)-(1->3)-beta-D-Ribf-(1->4)-alpha-D-GalNAc-(1->3)-alpha-D-GlcNAc-PP-Und (rxn60085)
alpha-D-Col-(1->2)-beta-D-Gal-(1->3)-beta-D-GlcNAc-(1->3)-alpha-D-Gal-(1->3)-alpha-D-GlcNAc-PP-undecaprenol (cpd47203): formula C89H146N2O30P2, charge -2, mass 1786.075; SMILES CC(=O)N[C@H]1[C@@H](OP(=O)([O-])OP(=O)([O-])OC/C=C(/C)CC/C=C(/C)CC/C=C(/C)CC/C=C(/C)CC/C=C(/C)CC/C=C(/C)CC/C=C(/C)CC/C=C(/C)CC/C=C(\C)CC/C=C(\C)CCC=C(C)C)O[C@H](CO)[C@@H](O)[C@@H]1O[C@H]1O[C@H](CO)[C@H](O)[C@H](O[C@@H]2O[C@H](CO)[C@@H](O)[C@H](O[C@@H]3O[C@H](CO)[C@H](O)[C@H](O)[C@H]3O[C@H]3O[C@@H](C)[C@@H](O)C[C@@H]3O)[C@H]2NC(C)=O)[C@H]1O; InChIKey DPFFOPRWUCRRDI-CBRBQMIASA-L; synonyms alpha-D-colitosyl-(1->2)-beta-D-galactosyl-(1->3)-beta-N-acetyl-D-glucosaminyl-(1->3)-alpha-D-galactopyranosyl-(1->3)-N-acetyl-alpha-D-glucosaminyl-diphospho-ditrans,octacis-undecaprenol; MetaCyc CPD-23819; reaction: GDP-L-colitose + beta-D-Gal-(1->3)-beta-D-GlcNAc-(1->3)-alpha-D-Gal-(1->3)-alpha-D-GlcNAc-PP-undecaprenol <=> GDP + H+ + alpha-D-Col-(1->2)-beta-D-Gal-(1->3)-beta-D-GlcNAc-(1->3)-alpha-D-Gal-(1->3)-alpha-D-GlcNAc-PP-undecaprenol (rxn59940)
alpha-L-Fuc-(1->2)-beta-D-Gal-(1->3)-alpha-D-Gal-(1->3)-alpha-D-GlcNAc-PP-Und (cpd47205): formula C81H133NO26P2, charge -2, mass 1598.88; SMILES CC(=O)N[C@H]1[C@@H](OP(=O)([O-])OP(=O)([O-])OC/C=C(/C)CC/C=C(/C)CC/C=C(/C)CC/C=C(/C)CC/C=C(/C)CC/C=C(/C)CC/C=C(/C)CC/C=C(/C)CC/C=C(\C)CC/C=C(\C)CCC=C(C)C)O[C@H](CO)[C@@H](O)[C@@H]1O[C@H]1O[C@H](CO)[C@H](O)[C@H](O[C@@H]2O[C@H](CO)[C@H](O)[C@H](O)[C@H]2O[C@@H]2O[C@@H](C)[C@@H](O)[C@@H](O)[C@@H]2O)[C@H]1O; InChIKey NFTRCDKNCKOJLB-DHCZDUNGSA-L; synonyms alpha-L-fucopyranosyl-(1->2)-beta-D-galactopyranosyl-(1->3)-alpha-D-galactopyranosyl-(1->3)-N-acetyl-alpha-D-glucosaminyl-diphospho-ditrans,octacis-undecaprenol; MetaCyc CPD-23769; reaction: GDP-beta-L-fucose + beta-D-Gal-(1->3)-alpha-D-Gal-(1->3)-alpha-D-GlcNAc-diphospho-ditrans,octacis-undecaprenol <=> GDP + H+ + alpha-L-Fuc-(1->2)-beta-D-Gal-(1->3)-alpha-D-Gal-(1->3)-alpha-D-GlcNAc-PP-Und (rxn60725)
alpha-D-Man-(1->2)-[alpha-D-Glc-(1->4)]-alpha-D-Man-(1->2)-beta-D-Man-(1->3)-alpha-D-GlcNAc-PP-undecaprenol (cpd47211): formula C87H143NO32P2, charge -2, mass 1777.022; SMILES CC(=O)N[C@H]1[C@@H](OP(=O)([O-])OP(=O)([O-])OC/C=C(/C)CC/C=C(/C)CC/C=C(/C)CC/C=C(/C)CC/C=C(/C)CC/C=C(/C)CC/C=C(/C)CC/C=C(/C)CC/C=C(\C)CC/C=C(\C)CCC=C(C)C)O[C@H](CO)[C@@H](O)[C@@H]1O[C@@H]1O[C@H](CO)[C@@H](O)[C@H](O)[C@@H]1O[C@H]1O[C@H](CO)[C@@H](O[C@H]2O[C@H](CO)[C@@H](O)[C@H](O)[C@H]2O)[C@H](O)[C@@H]1O[C@H]1O[C@H](CO)[C@@H](O)[C@H](O)[C@@H]1O; InChIKey JQYHLXLUIFIYBQ-VFBDOSODSA-L; synonyms alpha-D-mannosyl-(1->2)-[alpha-D-glucosyl-(1->4)]-alpha-D-mannosyl-(1->2)-beta-D-mannosyl-(1->3)-N-acetyl-alpha-D-glucosaminyl-diphospho-ditrans,octacis-undecaprenol; MetaCyc CPD-24043; reaction: beta-D-glucosyl ditrans,octacis-undecaprenyl phosphate + alpha-D-Man-(1->2)-alpha-D-Man-(1->2)-beta-D-Man-(1->3)-GlcNAc-PP-undecaprenol <=> H+ + di-trans,poly-cis-Undecaprenyl phosphate + alpha-D-Man-(1->2)-[alpha-D-Glc-(1->4)]-alpha-D-Man-(1->2)-beta-D-Man-(1->3)-alpha-D-GlcNAc-PP-undecaprenol (rxn58911)